One subsystem of Curated model of A. baumannii AYE (BioModels MODEL2406250007), a genome-scale metabolic model of Acinetobacter baumannii AYE: 1 reaction.

1. Maltose transport in via proton symport
   H+ [extracellular space] + Maltose [extracellular space] -> H+ [cytosol] + Maltose [cytosol]

Subsystem: IMAL transport